MNXR175616: 4-hydroxybenzoyl-CoA reductase (dehydroxylating)

Reaction: 4-hydroxybenzoyl-CoA (MNXM1104715) + Reduced-ferredoxins (MNXM681091) = benzoyl-CoA (MNXM1363941) + Oxidized-ferredoxins (MNXM588581) + H2O (WATER)
Not balanced or not checked.
EC numbers: 1.3.7.9 (Transferred entry: 1.1.7.1)

The same reaction in each source database:
- ModelSEED rxn20482 (4-hydroxybenzoyl-CoA reductase (dehydroxylating); 4-hydroxybenzoyl-CoA reductase; 4-hydroxybenzoyl-CoA:(acceptor) oxidoreductase; OHBENZCOARED-RXN.c; benzoyl-CoA:acceptor oxidoreductase): H2O + Benzoyl-CoA + Oxidized-ferredoxins = 2 H+ + 4-Hydroxybenzoyl-CoA + Reduced-ferredoxins
